1-Methyl-4-phenyl-1,2,3,6-tetrahydropyridine N-oxide (cpd02881) in ModelSEED biochemistry

formula C12H15NO, charge 0, mass 189.0; SMILES C[N+]1([O-])CC=C(c2ccccc2)CC1; InChIKey FZVSMNOAJGWONA-UHFFFAOYSA-N

KEGG C04731

Formed in:
- O2 + Methane + MPTP => H+ + Methanol + 1-Methyl-4-phenyl-1,2,3,6-tetrahydropyridine N-oxide (rxn03117, EC 1.14.13.8)
- NADPH + O2 + MPTP => H2O + NADP + 1-Methyl-4-phenyl-1,2,3,6-tetrahydropyridine N-oxide (rxn06719, EC 1.14.13.8)